D-Arabinonate
KEGG compound C00878
Also called: D-Arabinonic acid

## Properties
* Formula: C5H10O6
* Exact mass: 166.0477
* Mol weight: 166.13

## Reactions
* D-Arabinono-1,4-lactone + H2O <=> D-Arabinonate (R02714, EC 3.1.1.30)
* D-Arabinonate <=> 2-Dehydro-3-deoxy-D-xylonate + H2O (R03032, EC 4.2.1.5)

## Pathways
* Ascorbate and aldarate metabolism (map00053)
* Metabolic pathways (map01100)

## Cross-references
* CAS: 488-30-2
* PubChem: 4134
* ChEBI: 16157
* PDB-CCD: D8T[PDBj]
* J-GLOBAL: J12.583K
